Organism: Homo sapiens
Assembly: Heterotetramer

Components:
- PDGFRB (Platelet-derived growth factor receptor beta, UniProt P09619), 1 copy
- PDGFRA (Platelet-derived growth factor receptor alpha, UniProt P16234), 1 copy
- PDGFC (Platelet-derived growth factor C, UniProt Q9NRA1), 2 copies

Disease: Infantile myofibromatosis (IM) [MONDO:0016824]: a rare benign soft tissue tumor characterized by the development of nodules in the skin, striated muscles, bones, and in exceptional cases, visceral organs, leading to a broad spectrum of clinical symptoms. IM contains myofibroblasts.; Myeloid neoplasms associated with eosinophilia and abnormality of PDGFRA, PDGFRB or FGFR1 [MONDO:0015688]; Bilateral striopallidodentate calcinosis (Idiopathic basal ganglia calcification) [MONDO:0008947]: Bilateral striopallidodentate calcinosis (BSPDC, also erroneously called Fahr disease) is characterized by the accumulation of calcium deposits in different brain regions, particularly the basal ganglia and dentate nucleus, and is often associated with neurodegeneration.; Hypereosinophilic syndrome [EFO:1001467]: constitutes a rare and heterogeneous group of disorders, defined as persistent and marked blood eosinophilia and/or tissue eosinophilia associated with a wide range of clinical manifestations reflecting eosinophil-induced tissue/organ damage.; Gastrointestinal stromal tumor (GIST) [MONDO:0011719]: the most common mesenchymal neoplasm of the gastrointestinal (GI) tract, typically presenting in adults over the age of 40 (mean age 63), and only rarely in children, in various regions of the GI tract, most commonly the stomach or small intestine but also less commonly in the esophagus, appendix, rectum and colon. GISTs can be asymptomatic or present with various non-specific signs, depending on the location and size of tumor, such as loss of appetite, anemia, weight loss, fatigue, abdominal discomfort or fullness, nausea, vomiting, as well as an abdominal mass, blood in stool, and intestinal obstruction.
EC: 2.7.10.1
ChEMBL targets: CHEMBL2095189
Evidence: biological system reconstruction evidence based on paralogy evidence used in manual assertion (ECO:0005546)
References: PMID 15207811

Complex: PDGF receptor alpha-beta - PDGF-CC complex
Complex Portal accession: CPX-2888
Also called: PDGFRA-PDGFRB-PDGFC heterotetramer; PDGFRA-PDGFRB-PDGFC complex; PDGFR alpha-beta - PDGF-CC heterotetramer; PDGFR alpha-beta - PDGF-CC complex; PDGF receptor alpha-beta - PDGF-CC heterotetramer

Platelet-derived growth factor (PDGF) receptors alpha and beta (PDGFRalpha-beta) that are activated by their bound ligand, PDGF C-chain. PDGFRalpha-beta is a tyrosine-protein kinase that acts as a cell-surface receptor for PDGFC, and its related B- and D-chains, PDGFB (P01127) and PDGFD (Q9GZP0). It autophosphorylates on multiple tyrosines upon ligand binding initiating several signalling cascades and phosphorylation of downstream targets. Is a potent mitogen for cells of mesenchymal origin. Plays an essential role in the regulation of embryonic development, cell proliferation, cell migration, survival and chemotaxis. Required for normal skeleton formation during embryonic development, especially for normal development of the craniofacial skeleton and for normal development of the palate. Required for normal skin morphogenesis during embryonic development. Plays an important role in wound healing, where it appears to be involved in three stages: inflammation, proliferation and remodeling. Plays an important role in angiogenesis and blood vessel development. Involved in fibrotic processes, in which transformation of interstitial fibroblasts into myofibroblasts plus collagen deposition occurs. The CUB domain has mitogenic activity in coronary artery smooth muscle cells, suggesting a role beyond the maintenance of the latency of the PDGF domain. In the nucleus, PDGFC seems to have additional function.

Properties: Heterotetramer, consisting of a dimeric ligand, PDGF-CC (CPX-2879), and two receptor subunits, PDGFRalpha and PDGFRbeta, that dimerise upon ligand binding.

Gene Ontology: platelet-derived growth factor receptor binding (GO:0005161); platelet-derived growth factor receptor-beta signaling pathway (GO:0035791); growth factor activity (GO:0008083); platelet-derived growth factor receptor-ligand complex (GO:1990270); platelet-derived growth factor receptor-alpha signaling pathway (GO:0035790); platelet-derived growth factor alpha-receptor activity (GO:0005018); platelet-derived growth factor beta-receptor activity (GO:0005019); peptidyl-tyrosine autophosphorylation (GO:0038083)